Caption: Flavonoid synthesis pathway. CHS (chalcone synthase) can catalyze three molecules of malonyl-CoA and one molecule of p-coumaroyl-CoA to form naringeninchalcone [56]. Malonyl-CoA is an important precursor for the synthesis of natural products, including flavonoids and polyketides [57]. CHI (chalcone isomerase) converted naringenin-chalcone into flavanones [58]. Naringenin, as an important flavonoid skeleton, is catalyzed by FNSI and FNS II (flavone synthase I and flavone synthase II) and IFS (isoflavone synthase) to form flavones and isoflavones, respectively [59]. Furthermore, flavanone-3-hydroxylase (F3H), flavonol 3′-hydroxylase (F3′H), and flavonol 3′5′-hydroxylase (F3′5′H) catalyzed naringenin to generate dihydro-myricetin, dihydro-kaempferol, and dihydro-quercetin, respectively [60]. The FLS (flavonol synthase) converted dihydroflavonols into flavonols (kaempferol, quercetin, and myricetin), which was catalyzed by the dihydroflavonol 4-reductase (DFR) to generate leucoanthocyanidins [61], which was catalyzed by leucoanthocyanidin dioxygenase (LDOX) to produce anthocyanidins [62]. Anthocyanidins and leucoanthocyanidins were further converted to proanthocyanidins catalyzed by leucoanthocyanidin reductase (LAR) and anthocyanidin reductase (ANR), respectively [63]. Modification of anthocyanins is responsible for the stabilization of vacuolar anthocyanins, including glycosylation, methylation, and acylation [64]
Paper: A Review of Classification, Biosynthesis, Biological Activities and Potential Applications of Flavonoids. Shen Chen, et al. Molecules. 2023 Jul;28(13). PMC10343696, F2
Pathway figure: Flavonoid synthesis pathway
